Protoporphyrin-IX biosynthesis in Propionibacterium freudenreichii subsp. freudenreichii

Class: Porphyrin-containing compound metabolism

Sub-pathway: 5-aminolevulinate from L-glutamyl-tRNA(Glu)
Step 2 of 2: Glutamate-1-semialdehyde 2,1-aminomutase, gene hemL, UniProt Q06774, EC 5.4.3.8
  (S)-4-amino-5-oxopentanoate = 5-aminolevulinate [RHEA:14265]
  Cofactors: pyridoxal 5'-phosphate
  Location: Cytoplasm

Sub-pathway: coproporphyrinogen-III from 5-aminolevulinate
Step 1 of 4: Delta-aminolevulinic acid dehydratase, gene hemB, UniProt P77923, EC 4.2.1.24
  2 5-aminolevulinate = porphobilinogen + 2 H2O + H(+) [RHEA:24064]
